A KEGG ortholog group

Diseases
Myopathy with lactic acidosis and sideroblastic anaemia (H00898)

Functional classification
KEGG Orthology (KO) > Brite Hierarchies > Protein families: genetic information processing > Mitochondrial biogenesis
Mitochondrial biogenesis > Mitochondrial quality control factors > Regulator of mitochondrial biogenesis > Proteins involved in Fe-S cluster biogenesis

The ortholog described above: iron-sulfur cluster assembly enzyme ISCU, mitochondrial
KEGG ortholog K22068
Symbol: ISCU

Genes in model organisms
Homo sapiens (human): ISCU
Mus musculus (house mouse): Iscu
Drosophila melanogaster (fruit fly): IscU
Caenorhabditis elegans (nematode): iscu-1
Saccharomyces cerevisiae (budding yeast): ISU2, ISU1
Arabidopsis thaliana (thale cress): ISU2, ISU3, ISU1
Rattus norvegicus (rat): Iscu
Danio rerio (zebrafish): iscua, iscub
Schizosaccharomyces pombe (fission yeast): isu1
Oryza sativa japonica (Japanese rice): 4327858, 4339646

References
Tong WH and Rouault T. Distinct iron-sulfur cluster assembly complexes exist in the cytosol and mitochondria of human cells. EMBO J 19:5692-700 (2000) PMID:11060020
